NNR2 (SGD:S000001634)
GO-CAM causal activity model. Organism: Saccharomyces cerevisiae S288C.

Annotated activities:
- NNR2 has ATP-dependent NAD(P)H-hydrate dehydratase activity [PMID 21994945]
- NNR2 acts in metabolite repair [PMID 21994945]
Other statements:
- NNR2 (located in cytoplasm) [PMID 14562095]